Sugar Biosynthesis

ModelSEED biochemistry holds 325 reactions in this class.

Broader classes: Carbohydrate Biosynthesis

Narrower classes: ADP-sugar Biosynthesis; CDP-sugar Biosynthesis; CMP-3-deoxy-D-manno-octulosonate Biosynthesis; CMP-legionaminate biosynthesis; CMP-N-acetylneuraminate Biosynthesis; CMP-sugar Biosynthesis; dTDP-sugar Biosynthesis; GDP-sugar Biosynthesis; Gluconeogenesis; Sucrose Biosynthesis; Sugar Nucleotide Biosynthesis; Sugar Phosphate Biosynthesis; Trehalose Biosynthesis; UDP-N-acetyl-D-galactosamine Biosynthesis; UDP-N-acetyl-D-glucosamine Biosynthesis; UDP-sugar Biosynthesis

Pathways whose reactions all fall in this class (110):
- ADP-L-glycero-β-D-manno-heptose biosynthesis (5 reactions)
- Calvin-Benson-Bassham cycle (13 reactions)
- CDP-4-dehydro-3,6-dideoxy-D-glucose biosynthesis (5 reactions)
- CDP-abequose biosynthesis (1 reactions)
- CDP-ascarylose biosynthesis (4 reactions)
- CDP-D-arabitol biosynthesis (4 reactions)
- CDP-D-mannitol biosynthesis (2 reactions)
- CDP-paratose biosynthesis (3 reactions)
- CDP-tyvelose biosynthesis (4 reactions)
- CMP-2-keto-3-deoxy-D-glycero-D-galacto-nononate biosynthesis (6 reactions)
- CMP-3-deoxy-D-manno-octulosonate biosynthesis (7 reactions)
- CMP-8-amino-3,8-dideoxy-D-manno-octulosonate biosynthesis (8 reactions)
- CMP-diacetamido-8-epilegionaminic acid biosynthesis (7 reactions)
- CMP-legionaminate biosynthesis I (11 reactions)
- CMP-legionaminate biosynthesis II (3 reactions)
- CMP-N-acetyl-7-O-acetylneuraminate biosynthesis (4 reactions)
- CMP-N-acetylneuraminate biosynthesis I (eukaryotes) (7 reactions)
- CMP-N-acetylneuraminate biosynthesis II (bacteria) (5 reactions)
- CMP-N-glycoloylneuraminate biosynthesis (1 reactions)
- CMP-pseudaminate biosynthesis (6 reactions)
- CO2 fixation into oxaloacetate (anaplerotic) (2 reactions)
- colanic acid building blocks biosynthesis (19 reactions)
- D-mannose degradation (1 reactions)
- D-sorbitol biosynthesis I (3 reactions)
- dTDP-α-D-mycaminose biosynthesis (5 reactions)
- dTDP-β-L-4-epi-vancosamine biosynthesis (8 reactions)
- dTDP-β-L-digitoxose biosynthesis (8 reactions)
- dTDP-β-L-evernitrose biosynthesis (4 reactions)
- dTDP-3-acetamido-α-D-fucose biosynthesis (5 reactions)
- dTDP-3-acetamido-3,6-dideoxy-α-D-glucose biosynthesis (5 reactions)
- dTDP-4-O-demethyl-β-L-noviose biosynthesis (3 reactions)
- dTDP-6-deoxy-α-D-allose biosynthesis (4 reactions)
- dTDP-D-β-fucofuranose biosynthesis (4 reactions)
- dTDP-D-desosamine biosynthesis (6 reactions)
- dTDP-D-forosamine biosynthesis (10 reactions)
- dTDP-D-olivose, dTDP-D-oliose and dTDP-D-mycarose biosynthesis (9 reactions)
- dTDP-D-ravidosamine and dTDP-4-acetyl-D-ravidosamine biosynthesis (6 reactions)
- dTDP-L-daunosamine biosynthesis (5 reactions)
- dTDP-L-megosamine biosynthesis (8 reactions)
- dTDP-L-mycarose biosynthesis (9 reactions)
- dTDP-L-olivose biosynthesis (7 reactions)
- dTDP-L-rhamnose biosynthesis (2 reactions)
- dTDP-N-acetylthomosamine biosynthesis (4 reactions)
- dTDP-N-acetylviosamine biosynthesis (4 reactions)
- GDP-6-deoxy-D-altro-heptose biosynthesis (4 reactions)
- GDP-6-deoxy-D-manno-heptose biosynthesis (2 reactions)
- GDP-6-deoxy-D-talose biosynthesis (4 reactions)
- GDP-D-glycero-α-D-manno-heptose biosynthesis (5 reactions)
- GDP-D-perosamine biosynthesis (3 reactions)
- GDP-D-rhamnose biosynthesis (4 reactions)
- GDP-glucose biosynthesis (5 reactions)
- GDP-L-colitose biosynthesis (8 reactions)
- GDP-L-fucose biosynthesis I (from GDP-D-mannose) (4 reactions)
- GDP-L-fucose biosynthesis II (from L-fucose) (3 reactions)
- GDP-L-galactose biosynthesis (2 reactions)
- GDP-mannose biosynthesis (6 reactions)
- GDP-mycosamine biosynthesis (3 reactions)
- gluconeogenesis I (16 reactions)
- gluconeogenesis II (Methanobacterium thermoautotrophicum) (30 reactions)
- gluconeogenesis III (14 reactions)
- L-malate degradation II (1 reactions)
- mannitol biosynthesis (1 reactions)
- O-antigen building blocks biosynthesis (E. coli) (13 reactions)
- pentose phosphate pathway (partial) (3 reactions)
- PRPP biosynthesis (1 reactions)
- reductive acetyl coenzyme A pathway II (autotrophic methanogens) (12 reactions)
- sucrose biosynthesis I (from photosynthesis) (14 reactions)
- sucrose biosynthesis II (14 reactions)
- sucrose biosynthesis III (6 reactions)
- superpathway of CDP-glucose-derived O-antigen building blocks biosynthesis (14 reactions)
- superpathway of CMP-sialic acids biosynthesis (20 reactions)
- superpathway of dTDP-glucose-derived antibiotic building blocks biosynthesis (26 reactions)
- superpathway of dTDP-glucose-derived O-antigen building blocks biosynthesis (15 reactions)
- superpathway of GDP-mannose-derived O-antigen building blocks biosynthesis (25 reactions)
- superpathway of UDP-glucose-derived O-antigen building blocks biosynthesis (12 reactions)
- superpathway of UDP-N-acetylglucosamine-derived O-antigen building blocks biosynthesis (31 reactions)
- trehalose biosynthesis I (4 reactions)
- trehalose biosynthesis II (3 reactions)
- trehalose biosynthesis III (2 reactions)
- trehalose biosynthesis IV (1 reactions)
- trehalose biosynthesis V (5 reactions)
- trehalose biosynthesis VI (2 reactions)
- trehalose biosynthesis VII (2 reactions)
- UDP-α-D-galactofuranose biosynthesis (5 reactions)
- UDP-α-D-galactose biosynthesis (3 reactions)
- UDP-α-D-galacturonate biosynthesis I (from UDP-D-glucuronate) (1 reactions)
- UDP-α-D-galacturonate biosynthesis II (from D-galacturonate) (2 reactions)
- UDP-α-D-glucose biosynthesis I (4 reactions)
- UDP-α-D-glucuronate biosynthesis (from myo-inositol) (7 reactions)
- UDP-α-D-glucuronate biosynthesis (from UDP-glucose) (2 reactions)
- UDP-α-D-xylose biosynthesis (3 reactions)
- UDP-β-L-arabinose biosynthesis I (from UDP-α-D-xylose) (2 reactions)
- UDP-β-L-arabinose biosynthesis II (from β-L-arabinose) (6 reactions)
- UDP-β-L-rhamnose biosynthesis (4 reactions)
- UDP-2,3-diacetamido-2,3-dideoxy-α-D-mannuronate biosynthesis (5 reactions)
- UDP-D-apiose biosynthesis (from UDP-D-glucuronate) (1 reactions)
- UDP-N,N'-diacetylbacillosamine biosynthesis (4 reactions)
- UDP-N-acetyl-α-D-fucosamine biosynthesis (3 reactions)
- UDP-N-acetyl-α-D-galactosaminuronate biosynthesis (2 reactions)
- UDP-N-acetyl-α-D-mannosaminouronate biosynthesis (2 reactions)
- UDP-N-acetyl-α-D-quinovosamine biosynthesis (3 reactions)
- UDP-N-acetyl-β-L-fucosamine biosynthesis (4 reactions)
- UDP-N-acetyl-β-L-quinovosamine biosynthesis (4 reactions)
- UDP-N-acetyl-D-galactosamine biosynthesis I (2 reactions)
- UDP-N-acetyl-D-galactosamine biosynthesis II (15 reactions)
- UDP-N-acetyl-D-galactosamine biosynthesis III (8 reactions)
- UDP-N-acetyl-D-glucosamine biosynthesis I (9 reactions)
- UDP-N-acetyl-D-glucosamine biosynthesis II (12 reactions)
- UDP-sugars interconversion (14 reactions)
- UDP-yelosamine biosynthesis (4 reactions)